Text mining of the figure suggests these Homo sapiens genes: KEAP1, IL1B, CAT, BAX, BAD

Caption: Possible inhibitory activity of cannabinoid derivatives such as cannabidiol (CBD) and delta 9 tetrahydrocannabinol (9 THC) against methylphenidate—oxidative stress, inflammation, apoptosis, and mitochondrial dysfunction. Methylphenidate has been suggested to induce oxidative stress, inflammation, apoptosis, and mitochondrial dysfunction through activation of Keap1 or direct inhibition of the Nrf2/ARE pathway. Cannabinoid derivative by direct activation of Nrf2/ARE signaling pathways or by inhibition of their repressor, Keap1, can control the sequel of methylphenidate abuse, such as oxidative stress, inflammation, and neurodegeneration, and can cause neuroprotection against methylphenidate-induced neurodegeneration. MPH: Methylphenidate, CBD: Cannabidiol, 9 THC: Delta 9 tetrahydrocannabinol, Nrf-2: Nuclear erythroid 2-related factor 2, Keap1: Kelch ECH associating protein 1, ARE: Antioxidant response element, TNF-α: Tumor necrosis factor, IL-6: Interleukin-6, IL-1β: Interleukin-1β, SOD: Superoxide dismutases, GPx: Glutathione peroxidase, GR: Glutathione reductase, CAT: Catalase
Paper: Preventive Role of Cannabinoids Derivate against Methylphenidate-Induced Oxidative Stress and Inflammation: The Hypothetical Function of Keap1/Nrf2/ARE Signaling and Proposal of a Treatment Strategy for Neurodegeneration. Afrah Sepehr, et al. Int J Prev Med. 2021;12:17. PMC8106283, F1
Pathway figure: Preventive Role of Cannabinoids Derivate against Methylphenidate-Induced Oxidative Stress and Inflammation: The Hypothetical Function of Keap1/Nrf2/ARE Signaling and Proposal of a Treatment Strategy for Neurodegeneration
